Organism: Homo sapiens
Type: enzyme
EC: 2.4.1.17
Location: Endoplasmic reticulum membrane; Single-pass membrane protein; Single-pass membrane protein; Microsome membrane
General function: Involved in transferase activity, transferring hexosyl groups
Specific function: UDPGTs are of major importance in the conjugation and subsequent elimination of potentially toxic xenobiotics and endogenous compounds. This isozyme has glucuronidating capacity with steroid substrates such as 5-beta-androstane 3-alpha,17-beta-diol, estradiol, ADT, eugenol and bile acids. Only isoform 1 seems to be active.
Domains: UDPGT (PF00201)

Reactions
Uridine diphosphate glucuronic acid + acceptor = Uridine 5'-diphosphate + acceptor beta-D-glucuronoside (experimental data)
Uridine diphosphate glucuronic acid + ROH = Uridine 5'-diphosphate + beta-D-Glucuronoside (experimental data; R01383)
reaction R02358 (experimental data)
reaction R02389 (experimental data)
reaction R02478 (experimental data)
reaction R02502 (experimental data)
all-trans-Retinoic acid + Uridine diphosphate glucuronic acid = Retinoyl b-glucuronide + Uridine 5'-diphosphate (experimental data; R02902)
Estradiol + Uridine diphosphate glucuronic acid = 17-beta-Estradiol-3-glucuronide + Uridine 5'-diphosphate (experimental data; R03091)
reaction R04352 (experimental data)
2-Methoxyestrone + Uridine diphosphate glucuronic acid = 2-Methoxyestrone 3-glucuronide + Uridine 5'-diphosphate (experimental data; R04353)
reaction R04354 (experimental data)
reaction R04683 (experimental data)
2,2,2-Trichloroethanol + Uridine diphosphate glucuronic acid = Trichloroethanol glucuronide + Uridine 5'-diphosphate (experimental data; R07106)
reaction R08259 (experimental data)
reaction R08261 (experimental data)
reaction R08262 (experimental data)
reaction R08263 (experimental data)
reaction R08615 (experimental data)
4-(Methylnitrosamino)-1-(3-pyridyl)-1-butanol + Uridine diphosphate glucuronic acid = 4-(Methylnitrosamino)-1-(3-pyridyl)-1-butanol glucuronide + Uridine 5'-diphosphate (experimental data; R09426)
4-(Methylnitrosamino)-1-(3-pyridyl)-1-butanol + Uridine diphosphate glucuronic acid = NNAL-N-glucuronide + Uridine 5'-diphosphate (experimental data; R09427)
Uridine diphosphate glucuronic acid + Acceptor = Uridine 5'-diphosphate + Acceptor beta-D-glucuronoside (experimental data; R09428)

Pathways
Ascorbate and aldarate metabolism (map00053); Chemical carcinogenesis - DNA adducts (map05204); Drug metabolism - cytochrome P450 (map00982); Drug metabolism - other enzymes (map00983); Metabolism of xenobiotics by cytochrome P450 (map00980); Pentose and glucuronate interconversions (map00040); Porphyrin and chlorophyll metabolism (map00860); Retinol metabolism (map00830); Starch and sucrose metabolism (map00500); Steroid hormone biosynthesis (map00140)

Associated metabolites
Androsterone glucuronide; Testosterone glucuronide; 5-alpha-Dihydrotestosterone glucuronide; 4-Hydroxyandrostenedione glucuronide; 3,17-Androstanediol glucuronide; Dehydroisoandrosterone 3-glucuronide; 6-Dehydrotestosterone glucuronide; 11-Oxo-androsterone glucuronide; 3-alpha-Androstanediol glucuronide; Dehydroepiandrosterone 3-glucuronide; Estradiol-17alpha 3-D-glucuronoside; 11-beta-Hydroxyandrosterone-3-glucuronide; 15-Hydroxynorandrostene-3,17-dione glucuronide; 17-Hydroxyandrostane-3-glucuronide; 3-alpha-hydroxy-5-alpha-androstane-17-one 3-D-glucuronide; Eugenol; 2-Methoxyestrone; Androsterone; Bilirubin; Estrone; Estradiol; Estriol; Testosterone; Uridine 5'-diphosphate; 2-Methoxyestradiol; Etiocholanolone; 3-Methoxy-4-hydroxyphenylglycol glucuronide; Valproic acid glucuronide; Uridine diphosphate glucuronic acid; Cotinine glucuronide; trans-3-Hydroxycotinine glucuronide; Nicotine glucuronide; all-trans-Retinoic acid; Isovalerylglucuronide; Lithocholate 3-O-glucuronide; Cholic acid glucuronide; Glycochenodeoxycholic acid 3-glucuronide; Deoxycholic acid 3-glucuronide; Testosterone sulfate; Retinoyl b-glucuronide; Bilirubin diglucuronide; 2-Methoxyestrone 3-glucuronide; Estrone glucuronide; Etiocholanolone glucuronide; Codeine; 17-beta-Estradiol-3-glucuronide; 2-Methoxy-estradiol-17b 3-glucuronide; Estriol-16-Glucuronide; 1-Salicylate glucuronide; 17-beta-Estradiol glucuronide; Pregnanediol 3-O-glucuronide; Indoxyl glucuronide; Cortolone-3-glucuronide; 17-alpha-Estradiol-3-glucuronide; Phenethylamine glucuronide; Benzoyl glucuronide (Benzoic acid); Thyroxine glucuronide; Tyramine glucuronide; Dopamine glucuronide; Cholesterol glucuronide; Palmitoyl glucuronide; Bilirubin glucuronide; Estriol-17-glucuronide; Ketoprofen glucuronide; Estriol-3-glucuronide; Epinephrine glucuronide; Retinyl beta-glucuronide; Dextrorphan O-glucuronide; 25-Hydroxyvitamin D2-25-glucuronide; Ibuprofen glucuronide; Vitamin D2 3-glucuronide; Aldosterone 18-glucuronide; Triiodothyronine glucuronide; Octanoylglucuronide; 2-Phenylethanol glucuronide; 3-alpha,20-alpha-Dihydroxy-5-beta-pregnane 3-glucuronide; Cholestane-3,7,12,25-tetrol-3-glucuronide; Estriol 3-sulfate 16-glucuronide; Tetrahydroaldosterone-3-glucuronide; 25-Hydroxyvitamin D2 25-(beta-glucuronide); (23S)-23,25-dihdroxy-24-oxovitamine D3 23-(beta-glucuronide); 6-Hydroxy-5-methoxyindole glucuronide; 5-Hydroxy-6-methoxyindole glucuronide; 11-Hydroxyprogesterone 11-glucuronide; 2,2,2-Trichloroethanol; Trichloroethanol glucuronide; SN-38; SN38 glucuronide; Codeine-6-glucuronide; Morphine; Morphine-3-glucuronide; Morphine-6-glucuronide; Water; D-Glucuronic acid; 4-(Methylnitrosamino)-1-(3-pyridyl)-1-butanol; 4-(Methylnitrosamino)-1-(3-pyridyl)-1-butanol glucuronide; NNAL-N-glucuronide; Bile acid

Gene Ontology
Biological process: xenobiotic metabolic process
Cellular component: integral to membrane; endoplasmic reticulum membrane; endoplasmic reticulum
Function: transferase activity, transferring glycosyl groups; transferase activity, transferring hexosyl groups; catalytic activity; transferase activity
Molecular function: glucuronosyltransferase activity
Process: metabolic process

References
PMID 11300766, PMID 19054851

Protein: UDP-glucuronosyltransferase 2B28 (gene UGT2B28, UniProt Q9BY64, HMDBP00449, locus 4q13.2); also called UDPGT 2B28